One subsystem of Swainston2016 - Reconstruction of human metabolic network (Recon 2.2) (BioModels MODEL1603150001), a genome-scale metabolic model of Homo sapiens: 12 reactions and 22 genes.

- water + 3-hydroxypropanoyl-CoA(4-) -> proton + 3-hydroxypropionate + coenzyme A(4-) in the cytoplasm. 3-hydroxyisobutyryl-Coenzyme A hydrolase (EC 3.1.2.4), encoded by HIBCH. PMID 8824301.
- proton + L-aspartate(1-) -> carbon dioxide + beta-alanine in the cytoplasm. aspartate 1-decarboxylase (EC 4.1.1.15), encoded by GAD1. The E. coli enzyme contains a pyruvoyl group.
- ATP(4-) + beta-alanine + L-histidine -> proton + AMP(2-) + diphosphate(3-) + carnosine in the cytoplasm. L-Histidine:beta-alanine ligase (AMP-forming) Alanine and aspartate metabolism / Histidine metabolism / beta-Alanine metabolism EC:6.3.2.11, encoded by CARNS1. PMID 448355, 487087.
- water + carnosine -> beta-alanine + L-histidine in the cytoplasm. Nalpha-(beta-alanyl)-L-histidine hydrolase IR (EC 3.4.13.3), encoded by CNDP1 or CNDP2. PMID 4026801. NAME Nalpha-(beta-alanyl)-L-histidine hydrolase DEFINITION Carnosine + H2O <=> beta-Alanine + L-Histidine SAB made irreversible for human
- water + NAD(1-) + 3-aminopropanal -> 2 proton + NADH(2-) + beta-alanine in the mitochondrion. beta-Aminopropion aldehyde:NAD+ oxidoreductase (m) (EC 1.5.1.12), encoded by ALDH2 or ALDH4A1 or ALDH1B1.
- 2-oxoglutarate(2-) + beta-alanine <-> L-glutamate(1-) + 3-oxopropanoate in the mitochondrion. 3-Aminopropanoate:2-oxoglutarate aminotransferase (m) (EC 2.6.19.4), encoded by ABAT. PMID 15304357.
- water + acryloyl-CoA(4-) -> 3-hydroxypropanoyl-CoA(4-) in the mitochondrion. Propenoyl-CoA hydrolase (m) (EC 4.2.1.17), encoded by ECHS1 or EHHADH or (HADHA and HADHB) or AUH. PMID 8824301. SAB made up name because name in KEGG seemed wrong. in vitro assay
- water + acryloyl-CoA(4-) -> 3-hydroxypropanoyl-CoA(4-) in the peroxisome. Propenoyl-CoA hydrolase (x) (EC 4.2.1.17), encoded by EHHADH. PMID 8188243. SAB made up name because name in KEGG seemed wrong
- water + dioxygen + spermidine(3+) -> trimethylenediaminium + hydrogen peroxide + 4-ammoniobutanal in the cytoplasm. Spermidine:(acceptor) oxidoreductase (EC 1.5.99.6), no gene assigned. PMID 10657958.
- trimethylenediaminium + water + dioxygen -> 3-aminopropanal + hydrogen peroxide + ammonium in the cytoplasm. 1,3-Diaminopropane:oxygen oxidoreductase (deaminating) (EC 1.4.3.6), encoded by AOC2 or AOC3 or AOC1. PMID 15035803, 8920635, 9653080.
- water + 3-aminopropanal + NAD(1-) -> 2 proton + NADH(2-) + beta-alanine in the cytoplasm. beta-Aminopropion aldehyde:NAD+ oxidoreductase (EC 1.2.1.36), encoded by ALDH1A2 or ALDH1A1 or ALDH3A2 or ALDH9A1 or ALDH7A1. PMID 12586697.
- water + NAD(1-) + 4-ammoniobutanal -> 2 proton + NADH(2-) + gamma-aminobutyric acid in the cytoplasm. Aminobutyraldehyde dehydrogenase (EC 1.2.1.19), encoded by ALDH9A1. PMID 8786138.

Subsystem: beta-Alanine metabolism